A non-canonical RNA degradation pathway suppresses RNAi-dependent epimutations in the human fungal pathogen Mucor circinelloides
A non-canonical RNA degradation pathway suppresses RNAi-dependent epimutations in the human fungal pathogen Mucor circinelloides. Silvia Calo, et al. PLoS Genet. 2017 Mar;13(3):e1006686. PMC5384783, F7

The siRNA RNAi pathway (left) is a defense mechanism against invasive nucleic acids such as plasmids, transposons, and viruses []. Aberrant transcripts from these invasive agents are used by RdRP1 to generate dsRNA molecules, which are cleaved by Dcl2 to produce siRNAs that are transferred to Ago1. The RNase III-like protein R3B2 participates in the biogenesis of these siRNAs, although its function in this pathway is still unknown. RdRP2 generates secondary dsRNA and amplifies this pathway []. The epimutation RNAi pathway (middle) silences target endogenous transcripts under stress conditions to generate epimutant strains that are better adapted. In this pathway, the generation of both primary and secondary dsRNA might be under the control of RdRP2, because rdrp2 mutants are incapable of producing epimutant strains resistant to the antifungal drug FK506 []. The function of RnhA might be mediated via its catalytic activity in unwinding ds-esRNAs; however, its precise role remains to be established. The non-canonical RNAi pathway (right) targets highly expressed mRNAs for degradation. RdRP1, RdRP2 [] and RdRP3 (this study) could interact with these highly expressed mRNAs to synthesize complementary strands that signal these mRNAs for degradation by R3B2, which produces the resulting rdRNAs. RnhA (this study) has also a positive role in this pathway, although its specific function is not yet known.

Candidate Homo sapiens genes, from OCR of the figure and alias matching: AGO1
